Organism: Homo sapiens
Source: iPTMnet

Substrates (acetylation sites) (1):
- DNMT1 (DNA methyltransferase 1): K1117 (UniProt); PMID 21947282

Enzyme: EHMT2 (euchromatic histone lysine methyltransferase 2)
